# Globoside NeuAc(a2-6)-MSGG (t18:0)

SwissLipids class SLM:000758198.
Synonyms: alpha-NeuAc-(2->6)-[alpha-NeuAc-(2->3)]-beta-D-Gal-(1->3)-beta-D-GalNAc-(1->3)-alpha-D-Gal-(1->4)-beta-D-Gal-(1->4)-beta-D-Glc-(1<->1')-ceramide(t18:0)
Parent class: Globoside NeuAc(a2-6)-MSGG
Formula: C73H123N4O45R
SMILES: [C@H]([C@@H]([C@@H](CCCCCCCCCCCCCC)O)O)(NC(=O)*)CO[C@@H]1O[C@@H]([C@@H](O[C@@H]2O[C@@H]([C@H](O[C@@H]3[C@@H]([C@@H](O[C@H]4[C@@H]([C@H]([C@H]([C@H](O4)CO)O)O[C@H]5[C@@H]([C@@H](O[C@]6(O[C@@]([C@@H]([C@H](C6)O)NC(C)=O)([H])[C@@H]([C@@H](CO)O)O)C([O-])=O)[C@H]([C@@H](CO[C@]7(O[C@@]([C@@H]([C@H](C7)O)NC(C)=O)([H])[C@@H]([C@@H](CO)O)O)C([O-])=O)O5)O)O)NC(C)=O)[C@H]([C@@H](CO)O3)O)O)[C@@H]([C@H]2O)O)CO)[C@@H]([C@H]1O)O)CO
ChEBI: CHEBI:141040
Lipid structures in the class: 85